A KEGG ortholog group

## Reactions catalysed
(+)-Pinoresinol + [Reduced NADPH---hemoprotein reductase] + Oxygen <=> (+)-Piperitol + [Oxidized NADPH---hemoprotein reductase] + 2 H2O (R12153)
(+)-Piperitol + [Reduced NADPH---hemoprotein reductase] + Oxygen <=> Sesamin + [Oxidized NADPH---hemoprotein reductase] + 2 H2O (R12154)

The ortholog described above: (+)-piperitol/(+)-sesamin synthase
KEGG ortholog K22995
Symbol: CYP81Q
EC: 1.14.19.74
